S-adenosylmethioninamine biosynthesis in Pyrococcus abyssi (strain GE5 / Orsay)

Class: Amine and polyamine biosynthesis

Sub-pathway: S-adenosylmethioninamine from S-adenosyl-L-methionine
Step 1 of 1: S-adenosylmethionine decarboxylase proenzyme, gene speH (PYRAB17750), UniProt Q9UXT3, EC 4.1.1.50
  S-adenosyl-L-methionine + H(+) = S-adenosyl 3-(methylsulfanyl)propylamine + CO2 [RHEA:15981]
  Cofactors: pyruvate
  Evidence for the pathway: by sequence model
